Gastric cancer
KEGG reference pathway map05226
Class: Human Diseases > Cancer: specific types

Gastric cancer (GC) is one of the world's most common cancers. According to Lauren's histological classification gastric cancer is divided into two distinct histological groups - the intestinal and diffuse types. Several genetic changes have been identified in intestinal-type GC. The intestinal metaplasia is characterized by mutations in p53 gene, reduced expression of retinoic acid receptor beta (RAR-beta) and hTERT expression. Gastric adenomas furthermore display mutations in the APC gene, reduced p27 expression and cyclin E amplification. In addition, amplification and overexpression of c-ErbB2, reduced TGF-beta receptor type I (TGFBRI) expression and complete loss of p27 expression are commonly observed in more advanced GC. The main molecular changes observed in diffuse-type GCs include loss of E-cadherin function by mutations in CDH1 and amplification of MET and FGFR2F.

## Interactions and regulation
Key: -> activation, -| inhibition, => induced expression, =| repressed expression, --- binding, -+- dissociation, ..> indirect effect, -/- lost interaction, ... state change.
CDX2 => MUC2; CDH17; REG4; ABCB1
CDX2 =| SHH
WNT1 group (WNT1, WNT2, WNT3, WNT4, WNT5, WNT6, WNT7, WNT8, WNT9, WNT10, WNT11, WNT16) -> the complex of LRP5_6 + FZD1_7 group (FZD1_7, FZD2, FZD3, FZD4, FZD5_8, FZD6, FZD9_10)
FZD1_7 group -> DVL
DVL --- FRAT1/FRAT2
DVL -| GSK3B
the complex of AXIN1/AXIN2 + APC + GSK3B -| the complex of CSNK1A + CTNNB1 (phosphorylation)
CTNNB1 -> TCF7 group (TCF7, TCF7L1, TCF7L2, LEF1)
TCF7 group => MYC; CCND1
Retinoate/9-cis-Retinoic acid -> the complex of RARB + RXRA/RXRB/RXRG (missing interaction)
TP53 -/- CDKN1A; GADD45; BAX; BAK; DDB2; POLK
EGF -> the complex of ERBB2 + EGFR
the complex of ERBB2 + EGFR -> SHC1 group (SHC1, SHC2, SHC3, SHC4); PIK3CA_B_D/PIK3R1_2_3
SHC1 group -> GRB2
GRB2 -> SOS
SOS -> HRAS/KRAS/NRAS
HRAS/KRAS/NRAS -> ARAF/BRAF/RAF1
ARAF/BRAF/RAF1 -> MAP2K1/MAP2K2 (phosphorylation)
MAP2K1/MAP2K2 -> ERK (phosphorylation)
PIK3CA_B_D/PIK3R1_2_3 -> Phosphatidylinositol-3,4,5-trisphosphate
Phosphatidylinositol-3,4,5-trisphosphate -> AKT
AKT -> MTOR (indirect effect)
AKT -| TP53 (phosphorylation)
TP53 -| BCL2
MTOR -> RPS6KB
the complex of TERT + TERC -> DNA
TGFB1/TGFB2/TGFB3 -> the complex of TGFBR1 + TGFBR2
the complex of TGFBR1 + TGFBR2 -/- SMAD2/SMAD3
SMAD2/SMAD3 --- SMAD4
SMAD2/SMAD3 => CDKN2B; CDKN1A (missing interaction)
CDKN1B -| the complex of CCNE + CDK2 (missing interaction)
the complex of CCNE + CDK2 phosphorylates RB1
RB1 -+- transcription factor E2F1/transcription factor E2F2/transcription factor E2F3
CDH1 --- CTNNA; JUP
CDH1 --- CTNNB1 (missing interaction)
HGF -> MET
MET -> GRB2; GAB1
GAB1 -> PIK3CA_B_D/PIK3R1_2_3
AKT -| GSK3B
FGF1 group (FGF1, FGF2, FGF, FGF19, FGF21, FGF23) -> FGFR2
FGFR2 -> GRB2; GAB1
the complex of TERT + TERC -> DNA
TP53 => CDKN1A; GADD45; BAX; BAK; DDB2; POLK (missing interaction)

## Orthologs on the map
wingless-type MMTV integration site family, member 2 (WNT2, K00182): human WNT2, WNT2B
wingless-type MMTV integration site family, member 3 (WNT3, K00312): human WNT3, WNT3A
wingless-type MMTV integration site family, member 4 (WNT4, K00408): human WNT4
wingless-type MMTV integration site family, member 5 (WNT5, K00444): human WNT5A, WNT5B
wingless-type MMTV integration site family, member 6 (WNT6, K00445): human WNT6
wingless-type MMTV integration site family, member 7 (WNT7, K00572): human WNT7A, WNT7B
wingless-type MMTV integration site family, member 8 (WNT8, K00714): human WNT8A, WNT8B
phosphatidylinositol-4,5-bisphosphate 3-kinase catalytic subunit alpha/beta/delta (PIK3CA_B_D, K00922) [EC 2.7.1.153]: human PIK3CA, PIK3CB, PIK3CD, PIK3CG
wingless-type MMTV integration site family, member 9 (WNT9, K01064): human WNT9A, WNT9B
wingless-type MMTV integration site family, member 10 (WNT10, K01357): human WNT10B, WNT10A
wingless-type MMTV integration site family, member 11 (WNT11, K01384): human WNT11
wingless-type MMTV integration site family, member 16 (WNT16, K01558): human WNT16
adenomatosis polyposis coli protein (APC, K02085): human APC2, APC
catenin beta 1 (CTNNB1, K02105): human CTNNB1
axin 1 (AXIN1, K02157): human AXIN1
apoptosis regulator BAX (BAX, K02159): human BAX
apoptosis regulator Bcl-2 (BCL2, K02161): human BCL2
cyclin-dependent kinase 2 (CDK2, K02206) [EC 2.7.11.22]: human CDK2
frizzled 2 (FZD2, K02235): human FZD2
frizzled 3 (FZD3, K02329): human FZD3
segment polarity protein dishevelled (DVL, K02353): human DVL1, DVL2, DVL3
frizzled 4 (FZD4, fz4, K02354): human FZD4
frizzled 5/8 (FZD5_8, fz2, K02375): human FZD5, FZD8
frizzled 6 (FZD6, K02376): human FZD6
frizzled 1/7 (FZD1_7, fz, K02432): human FZD1, FZD7
transcription factor 7 (TCF7, TCF-1, K02620): human TCF7
phosphoinositide-3-kinase regulatory subunit alpha/beta/delta (PIK3R1_2_3, K02649): human P3R3URF-PIK3R3, PIK3R5, PIK3R1, PIK3R2, PIK3R3
GTPase HRas (HRAS, K02833): human HRAS
frizzled 9/10 (FZD9_10, CD349_50, K02842): human FZD10, FZD9
low density lipoprotein receptor-related protein 5/6 (LRP5_6, K03068): human LRP6, LRP5
frequently rearranged in advanced T-cell lymphomas 1 (FRAT1, K03069): human FRAT1
glycogen synthase kinase 3 beta (GSK3B, K03083) [EC 2.7.11.26]: human GSK3B
frequently rearranged in advanced T-cell lymphomas 2 (FRAT2, K03096): human FRAT2
son of sevenless (SOS, K03099): human SOS1, SOS2; budding yeast CDC25
wingless-type MMTV integration site family, member 1 (WNT1, K03209): human WNT1
DNA polymerase kappa (POLK, K03511) [EC 2.7.7.7]: human POLK
epidermal growth factor (EGF, K04357): human EGF
fibroblast growth factor (FGF, K04358): human FGF1, FGF2, FGF3, FGF4, FGF5, FGF6, FGF7, FGF8, FGF9, FGF10, FGF11, FGF12, FGF13, FGF14, FGF20, FGF21, FGF22, FGF23, FGF18, FGF17, FGF16, FGF19
epidermal growth factor receptor (EGFR, ERBB1, K04361) [EC 2.7.10.1]: human EGFR
growth factor receptor-bound protein 2 (GRB2, K04364): human GRB2
B-Raf proto-oncogene serine/threonine-protein kinase (BRAF, K04365) [EC 2.7.11.1]: human BRAF
RAF proto-oncogene serine/threonine-protein kinase (RAF1, K04366) [EC 2.7.11.1]: human RAF1
mitogen-activated protein kinase kinase 1 (MAP2K1, MEK1, K04368) [EC 2.7.12.2]: human MAP2K1
mitogen-activated protein kinase kinase 2 (MAP2K2, MEK2, K04369) [EC 2.7.12.2]: human MAP2K2
mitogen-activated protein kinase 1/3 (ERK, MAPK1_3, K04371) [EC 2.7.11.24]: human MAPK1, MAPK3; budding yeast FUS3, KSS1
Myc proto-oncogene protein (MYC, K04377): human MYC
axin 2 (AXIN2, K04385): human AXIN2
TGF-beta receptor type-2 (TGFBR2, K04388) [EC 2.7.11.30]: human TGFBR2
growth arrest and DNA-damage-inducible protein (GADD45, K04402): human GADD45G, GADD45A, GADD45B
tumor protein p53 (TP53, P53, K04451): human TP53
RAC serine/threonine-protein kinase (AKT, K04456) [EC 2.7.11.1]: human AKT3, AKT1, AKT2
transcription factor 7-like 1 (TCF7L1, K04490): human TCF7L1
transcription factor 7-like 2 (TCF7L2, K04491): human TCF7L2
lymphoid enhancer-binding factor 1 (LEF1, K04492): human LEF1
mothers against decapentaplegic homolog 2 (SMAD2, K04500): human SMAD2, SMAD3
mothers against decapentaplegic homolog 4 (SMAD4, K04501): human SMAD4
G1/S-specific cyclin-D1 (CCND1, K04503): human CCND1
TGF-beta receptor type-1 (TGFBR1, ALK5, K04674) [EC 2.7.11.30]: human TGFBR1
cyclin-dependent kinase inhibitor 2B (CDKN2B, P15, K04685): human CDKN2B
ribosomal protein S6 kinase beta (RPS6KB, K04688) [EC 2.7.11.1]: human RPS6KB1, RPS6KB2
receptor tyrosine-protein kinase erbB-2 (ERBB2, HER2, K05083) [EC 2.7.10.1]: human ERBB2
fibroblast growth factor receptor 2 (FGFR2, CD332, K05093) [EC 2.7.10.1]: human FGFR2
proto-oncogene tyrosine-protein kinase Met (MET, HGFR, K05099) [EC 2.7.10.1]: human MET
hepatocyte growth factor (HGF, K05460): human HGF
ATP-binding cassette, subfamily B (MDR/TAP), member 1 (ABCB1, CD243, K05658) [EC 7.6.2.2]: human ABCB1; budding yeast STE6
cadherin 1, type 1, E-cadherin (CDH1, CDHE, K05689): human CDH1
catenin alpha (CTNNA, K05691): human CTNNA1, CTNNA2, CTNNA3
SHC-transforming protein 1 (SHC1, K06279): human SHC2, SHC4, SHC3, SHC1
retinoblastoma-associated protein (RB1, K06618): human RB1
transcription factor E2F3 (K06620): human E2F1, E2F3
cyclin-dependent kinase inhibitor 1B (CDKN1B, P27, K06624): human CDKN1B
cyclin-dependent kinase inhibitor 1A (CDKN1A, P21, K06625): human CDKN1A
G1/S-specific cyclin-E1 (CCNE, K06626): human CCNE1, CCNE2
cadherin 17, LI cadherin (CDH17, K06811): human CDH17
serine/threonine-protein kinase mTOR (MTOR, FRAP, K07203) [EC 2.7.11.1]: human MTOR; budding yeast TOR1, TOR2
GTPase KRas (KRAS, KRAS2, K07827): human KRAS; budding yeast RAS2, RAS1
GTPase NRas (NRAS, K07828): human NRAS
retinoid X receptor alpha (RXRA, NR2B1, K08524): human RXRA
retinoid X receptor beta (RXRB, NR2B2, K08525): human RXRB
retinoid X receptor gamma (RXRG, NR2B3, K08526): human RXRG
retinoic acid receptor beta (RARB, NR1B2, K08528): human RARB
DNA mismatch repair protein MLH1 (MLH1, K08734): human MLH1; budding yeast MLH1
A-Raf proto-oncogene serine/threonine-protein kinase (ARAF, ARAF1, K08845) [EC 2.7.11.1]: human ARAF
casein kinase 1, alpha (CSNK1A, K08957) [EC 2.7.11.1]: human CSNK1A1L, CSNK1A1
transcription factor E2F2 (K09389): human E2F2
GRB2-associated-binding protein 1 (GAB1, K09593): human GAB1
junction plakoglobin (JUP, PG, K10056): human JUP
DNA damage-binding protein 2 (DDB2, K10140): human DDB2
mucin-2 (MUC2, K10955): human MUC2
telomerase reverse transcriptase (TERT, EST2, K11126) [EC 2.7.7.49]: human TERT; budding yeast EST2
sonic hedgehog (SHH, K11988): human SHH
transforming growth factor beta-1 (TGFB1, K13375): human TGFB1
transforming growth factor beta-2 (TGFB2, K13376): human TGFB2
transforming growth factor beta-3 (TGFB3, K13377): human TGFB3
Bcl-2 homologous antagonist/killer (BAK, BAK1, K14021): human BAK1
SHC-transforming protein 2 (SHC2, K17447): human SHC2
SHC-transforming protein 3 (SHC3, K17448): human SHC3
SHC-transforming protein 4 (SHC4, K17449): human SHC4
transcription factor E2F1 (K17454): human E2F1
fibroblast growth factor 1 (FGF1, K18496): human FGF1
fibroblast growth factor 2 (FGF2, K18497): human FGF2
telomerase RNA component (TERC, K22183): human TERC
homeobox protein CDX2 (CDX2, K22234): human CDX2
regenerating islet-derived protein 4 (REG4, K22244): human REG4
fibroblast growth factor 23 (FGF23, K22428): human FGF23
fibroblast growth factor 21 (FGF21, K22429): human FGF21
fibroblast growth factor 19 (FGF19, K22603): human FGF19
mothers against decapentaplegic homolog 3 (SMAD3, K23605): human SMAD3

## Compounds
DNA (C00039)
Retinoate (C00777)
Phosphatidylinositol-3,4,5-trisphosphate (C05981)
9-cis-Retinoic acid (C15493)

## Network elements (human)
Mutation-activated KRAS/NRAS to ERK signaling pathway (N00012)
Amplified FGFR to RAS-ERK signaling pathway (N00020)
Amplified FGFR to PI3K signaling pathway (N00038)
Mutation-inactivated APC to Wnt signaling pathway (N00057)
Mutation-inactivated TP53 to transcription (N00115)
TERT-overexpression to telomerase activity (N00240)
CDX2-overexpression to transcriptional activation (N00250)
CDX2-overexpression to transcriptional repression (N00251)
Amplified ERBB2 to RAS-ERK signaling pathway (N00252)
Amplified ERBB2 to PI3K signaling pathway (N00253)
CDKN1B-reduced expression to p27-cell cycle G1/S (N00254)
Amplified CCNE to cell cycle G1/S (N00255)
TGFBR1-reduced expression to TGF-beta signaling pathway (N00256)
Loss of CDH1 to beta-catenin signaling pathway (N00257)
Mutation-inactivated CDH1 to beta-catenin signaling pathway (N00258)
Amplified MET to RAS-ERK signaling pathway (N00259)
Amplified MET to PI3K signaling pathway (N00260)

## Diseases
Gastric cancer (H00018)

## Related pathways
MAPK signaling pathway (map04010)
Cell cycle (map04110)
p53 signaling pathway (map04115)
PI3K-Akt signaling pathway (map04151)
Wnt signaling pathway (map04310)
TGF-beta signaling pathway (map04350)
Adherens junction (map04520)
Epithelial cell signaling in Helicobacter pylori infection (map05120)

## References
Tan P and Yeoh KG. Genetics and Molecular Pathogenesis of Gastric Adenocarcinoma. Gastroenterology 149:1153-1162.e3 (2015) doi:10.1053/j.gastro.2015.05.059
Riquelme I et al. Molecular classification of gastric cancer: Towards a pathway-driven targeted therapy. Oncotarget 6:24750-79 (2015) doi:10.18632/oncotarget.4990
Stock M and Otto F. Gene deregulation in gastric cancer. Gene 360:1-19 (2005) doi:10.1016/j.gene.2005.06.026
Panani AD. Cytogenetic and molecular aspects of gastric cancer: clinical implications. Cancer Lett 266:99-115 (2008) doi:10.1016/j.canlet.2008.02.053
Vauhkonen M et al. Pathology and molecular biology of gastric cancer. Best Pract Res Clin Gastroenterol 20:651-74 (2006) doi:10.1016/j.bpg.2006.03.016
Smith MG et al. Cellular and molecular aspects of gastric cancer. World J Gastroenterol 12:2979-90 (2006) doi:10.3748/wjg.v12.i19.2979
Zheng L et al. Molecular basis of gastric cancer development and progression. Gastric Cancer 7:61-77 (2004) doi:10.1007/s10120-004-0277-4
Yuasa Y. Control of gut differentiation and intestinal-type gastric carcinogenesis. Nat Rev Cancer 3:592-600 (2003) doi:10.1038/nrc1141
Wessler S et al. From inflammation to gastric cancer - the importance of Hedgehog/GLI signaling in Helicobacter pylori-induced chronic inflammatory and neoplastic diseases. Cell Commun Signal 15:15 (2017) doi:10.1186/s12964-017-0171-4
Yan LH et al. New insights into the functions and localization of the homeotic gene CDX2 in gastric cancer. World J Gastroenterol 20:3960-6 (2014) doi:10.3748/wjg.v20.i14.3960
Hayashi K et al. Inactivation of retinoic acid receptor beta by promoter CpG hypermethylation in gastric cancer. Differentiation 68:13-21 (2001) doi:10.1046/j.1432-0436.2001.068001013.x
Li X et al. Distinct Subtypes of Gastric Cancer Defined by Molecular Characterization Include Novel Mutational Signatures with Prognostic Capability. Cancer Res 76:1724-32 (2016) doi:10.1158/0008-5472.CAN-15-2443
Wadhwa R et al. Gastric cancer-molecular and clinical dimensions. Nat Rev Clin Oncol 10:643-55 (2013) doi:10.1038/nrclinonc.2013.170
Bertotti A and Sassi F. Molecular Pathways: Sensitivity and Resistance to Anti-EGFR Antibodies. Clin Cancer Res 21:3377-83 (2015) doi:10.1158/1078-0432.CCR-14-0848
Appleman LJ. MET signaling pathway: a rational target for cancer therapy. J Clin Oncol 29:4837-8 (2011) doi:10.1200/JCO.2011.37.7929
Eder JP et al. Novel therapeutic inhibitors of the c-Met signaling pathway in cancer. Clin Cancer Res 15:2207-14 (2009) doi:10.1158/1078-0432.CCR-08-1306
Feng Y and Ma PC. Anti-MET targeted therapy has come of age: the first durable complete response with MetMAb in metastatic gastric cancer. Cancer Discov 1:550-4 (2011) doi:10.1158/2159-8290.CD-11-0289
Katoh M and Nakagama H. FGF receptors: cancer biology and therapeutics. Med Res Rev 34:280-300 (2014) doi:10.1002/med.21288
Katoh M. FGFR2 abnormalities underlie a spectrum of bone, skin, and cancer pathologies. J Invest Dermatol 129:1861-7 (2009) doi:10.1038/jid.2009.97
Katoh M. Genetic alterations of FGF receptors: an emerging field in clinical cancer diagnostics and therapeutics. Expert Rev Anticancer Ther 10:1375-9 (2010) doi:10.1586/era.10.128
PubMed ids linked to this entry: 11683489, 12894247, 15224192, 16154715, 16718776, 16997151, 18381231, 19318488, 19387476, 20836672, 22042966, 22586678, 23696246, 24061039, 24744585, 26071484, 26073375, 26267324, 26857262, 28427431
